Drug: Poloxamer (NF)
KEGG drug D01941
Also called: Lutrol F (TN)

[Properties]
- Formula: (C3H6O. C2H4O)n

[Efficacy]
- Pharmaceutic aid (emulsifying, ointment base, suppository base, surfactant, tablet binder, tablet coating)

[Cross-references]
- CAS: 106392-12-5
- PubChem: 7849003
- ChEBI: 32026
- LigandBox: D01941
